MNXR133154: aldehyde dehydrogenase (FAD-independent)

Reaction: Unknown (MNXM1104963) + 2 Reduced 2,6-Dichlorophenolindophenol (MNXM3706) = 1,1-Dimethoxydecane (MNXM115656) + 2 2,6-dichloroindophenol (MNXM4271) + H2O (WATER)
Not balanced or not checked.
Compounds:
- Unknown (MNXM1104963; sabiorkM:7)
- Reduced 2,6-Dichlorophenolindophenol (MNXM3706; chebi:179421), C12H9Cl2NO2, charge 0, SMILES OC1=CC=C(NC2=CC(Cl)=C(O)C(Cl)=C2)C=C1
- 1,1-Dimethoxydecane (MNXM115656; chebi:178468), C12H26O2, charge 0, SMILES CCCCCCCCCC(OC)OC
- 2,6-dichloroindophenol (MNXM4271; chebi:945), C12H7Cl2NO2, charge 0, SMILES O=C1C(Cl)=CC(=NC2=CC=C(O)C=C2)C=C1Cl
- H2O (WATER; mnx:WATER), H2O, charge 0, SMILES [H]O[H]
EC numbers: 1.2.99.7 (aldehyde dehydrogenase (FAD-independent))

The same reaction in each source database:
- SABIO-RK 7056: H2O + 2 2,6-Dichloroindophenol + 1,1-Dimethoxydecane = Unknown + 2 Reduced 2,6-dichlorophenolindophenol
